# ZRANB1 (zinc finger RANBP2-type containing 1)

Organism: Homo sapiens
Source: PhosphoSitePlus regulatory sites

Modified sites with a known effect (4):
- T35 phosphorylation: RAQRPSGtIITEDPF | function: activity, induced | process: signaling pathway regulation | PMID 30686098
- S78 phosphorylation: SARPRVKsSYSMENA | function: enzymatic activity, induced | note: phosphorylation induced by AKT induces K63 deubiquitinating activity toward Twist1 | PMID 29748601
- T117 phosphorylation: QRRTRSPtESPQSSG | function: enzymatic activity, induced | note: phosphorylation induced by AKT induces K63 deubiquitinating activity toward Twist1 | PMID 29748601
- S209 phosphorylation: RWRGSCSsGNSQRRS | function: activity, induced | process: signaling pathway regulation | PMID 30686098

Protein type: DEUBIQUITINASE; EC 3.4.19.12; Ligase; Protease; Ubiquitin conjugating system; Ubiquitin-specific protease
UniProt: Q9UGI0
